SynGO synapse annotation of Hap1
GO-CAM causal activity model. Organism: Rattus norvegicus.
Rationale: Authors shows that HAP1 directly interacts with GABAA receptors and can modulate the their fate. HAP1a overexpression in cortical cultures leads to a reduction of the degradation of internalized receptors and induces an increase in the recycling of these. Supporting this, amplitudes but not frequencies of mIPSPs were significantly increased upon HAP1a overexpression which suggests a postsynaptic phenotype. Analysis of the inhibitory synaptic currents revealed that this increase in mIPSP amplitude is due to a increase number of channels in the cell surface. In line with this, cell surface biotynilation revealed an increased surface expression of the beta3 subunit of the channel. Beta subunits are essential for the functional expression of these receptors.. Experimental description: Information regarding used species is missing also in referenced papers. The only available information in this paper is the following: "To identify proteins that regulate the endocytic sorting of GABAARs, we carried out a Y2H screen of a rat hippocampal library (15, 16), with a bait encoding the intracellular domain of the GABAAR 1 subunit, and identified several interacting clones that en- coded the central domain of rat HAP1 (residues 220-520). " "Interaction of full-length rat HAP1 with the intracellular domains of GABAAR subunits expressed as GST fusion proteins was also tested." 11/8/2017 - Authors state "Interaction of full-length rat HAP1 with the intracellular domains of GABAAR subunits expressed as GST fusion proteins was also tested." We assume that the same rat cDNA was used for overexpression.
Gene products: Hap1

Annotated activities:
1. activity of Hap1 [PMID 15310851]
   part of: regulation of postsynaptic neurotransmitter receptor internalization (occurs in GABA-ergic synapse (part of hippocampal formation)) [PMID 15310851]